MNXR156299: Exit of 15-O-desmethyl tacrolimus into portal blood

Reaction: 15-DMT or M-III, 15-O-desmethyl tacrolimus [side 1] = 15-DMT or M-III, 15-O-desmethyl tacrolimus [side 2]
Mass and charge balanced. Transport between compartments.

The same reaction in each source database:
- BiGG 15DMTitr: 15-DMT or M-III, 15-O-desmethyl tacrolimus [cytosol] = 15-DMT or M-III, 15-O-desmethyl tacrolimus [endoplasmic reticulum]
- BiGG 15DMTtep (Exit of 15-O-desmethyl tacrolimus into portal blood): 15-DMT or M-III, 15-O-desmethyl tacrolimus [extracellular] = 15-DMT or M-III, 15-O-desmethyl tacrolimus [cytosol]
- BiGG EX_15dmt_e (Exchange reaction for 15-O-desmethyl tacrolimus in intestinal lumen): 15-DMT or M-III, 15-O-desmethyl tacrolimus [model boundary] = 15-DMT or M-III, 15-O-desmethyl tacrolimus [extracellular]
